Predicted human protein complexes, hu.MAP 2.0, confidence level 5 of 5 (1 is the highest)

Complex 00754: CCDC102B, ZNF622, GULP1, SH2B1, FGD6, XBP1
Complex 00757: HLA-DRB1, HLA-DRB5, HLA-DRA, HLA-DOA
Complex 00761: CHCHD10, KLF13, BAG1, FIZ1, BNC2, CHCHD2P9
Complex 00763: ARFIP2, ARFIP1
Complex 00765: TMEM79, GPRC5A, DNAJA4, MPZL3, BASP1, FLOT1, FLOT2, GCNT2, DSG2, CCT2
Complex 00769: ARPIN, FSD1
Complex 00770: C2orf68, NLRP11, SMG6, GNE, PIR
Complex 00771: CTNNAL1, PAPOLG, LONRF3, SNTA1, SNTG2, SNTB2, LPAR6, SNTB1, DTNA, UTRN, DTNB, DMD
Complex 00774: FAHD1, CPT2
Complex 00775: UGT3A1, PCLAF, PCNA
Complex 00777: ERCC4, XPA
Complex 00779: ACTN2, TPM4
Complex 00783: PAFAH1B1, SLC25A43, ALDH9A1, ANKRD26, L3HYPDH, CCSER1, DIXDC1, CCSER2, DISC1, TRIM7, NDEL1, NDE1, UTRN
Complex 00789: PITHD1, PQBP1, WBP4, IK
Complex 00790: GALK2, GALM, CD59
Complex 00804: SLAIN2, CKAP5, TACC2
Complex 00807: SLC30A6, SLC30A5, SPPL2B, MTCH1, FXYD6, COX14, GLG1, PIGN
Complex 00809: CDK5RAP3, DDRGK1, ISYNA1, SPARC, UFL1
Complex 00810: RPS6KC1, DENND6A, MAP3K21, TSPAN7, PHLPP1, HAVCR2, DIP2A
Complex 00811: SIGLECL1, MDFIC, MIGA2, TTC12, TTI1, CD4
Complex 00814: GSTP1, PSAP
Complex 00815: BCAS2, UBL5, NEMF
Complex 00818: SMCHD1, LRIF1, TSHB
Complex 00828: NSMCE4A, NSMCE3, NSMCE2, NSMCE1, SIMC1, SMC6, EID3, SLF1, SMC5, SLF2
Complex 00829: DNMBP, RABIF, DNM3, DNM1, DNM2, SNX9
Complex 00831: GOLGA7B, ZDHHC5
Complex 00838: MSANTD4, PHLDB3, RALBP1, REPS2, REPS1, SKI
Complex 00841: SLC38A3, TARBP1, ERG28, PEX10, HSDL1, MTCL3, SCN3B
Complex 00851: MAGT1, STT3B
Complex 00854: C19orf25, CCDC107, SEC22B, STX18, SCFD1, SCFD2, BNIP1, RINT1, STX5, ZW10, NBAS, USE1, BET1
Complex 00856: SLC30A6, SLCO1B1, SLC30A5, SETD9, BLZF1, USO1
Complex 00862: EXOC6B, EXOC5, EXOC3, EXOC8, EXOC7, IL1R2, EXOC4, EXOC6, EXOC2
Complex 00870: PABPC1L, ZCCHC3, LARP1B, PAIP2, PAIP1
Complex 00871: ARHGEF12, PITPNM1, OSBPL10, OSBPL1A, OSBPL11, PITPNM3, PITPNM2, TMEM38B, TTC39B, OSBPL6, OSBPL9, OSBPL3, FAM83G, AKAP11, OSBPL2, RMDN2, CNGA3, ACBD4, USP33, NACAD, MIGA2, RMDN3, OSBP2, AFTPH, ACBD5, SNX25, TACC1, VAPA, OSBP, VAPB, SPEG, LSG1, JMY
Complex 00882: AKR1C2, AKR1C1, AKR1C3, AKR1C4
Complex 00888: ADARB1, COPS4, RTL8B, RTL8C, LDOC1, PEG10, RTL8A, USP9X, IPO5
Complex 00892: TBC1D22A, CERK
Complex 00893: NT5C3A, UCHL3, PYGB, DDI2, HGS
Complex 00894: FAM162A, STEAP3, FBLN7, MCUB, ASPH, MCU
Complex 00899: KIAA2013, GOLGA7B, MT-CYB, GOLGA7, MAN1A1, ZDHHC5, MAN1A2, ZDHHC8, CLDND1